Clomocycline Action Pathway
Source: PathBank, through Pathway Commons. Organism: Homo sapiens.
These relations were computed from reaction records, so a cited paper may support only one of the underlying steps.

Network:
ATP is used to produce adenosine 5'-monophosphate, diphosphate(4-).

Genes (0): 
Small molecules (3): ATP; adenosine 5'-monophosphate; diphosphate(4-)